Curated chemical-gene interactions, Comparative Toxicogenomics Database
Organism: Homo sapiens

The compound analog results in increased activity of protein:
- CASP3, CASP9 (PMID 26282491)

Interactions in context:
- Acetylcysteine inhibits the reaction [the compound analog results in increased activity of CASP3 protein] (PMID 26282491)
- CAT protein inhibits the reaction [the compound analog results in increased activity of CASP3 protein] (PMID 26282491)
- diphenyleneiodonium inhibits the reaction [the compound analog results in increased activity of CASP3 protein] (PMID 26282491)
- Acetylcysteine inhibits the reaction [the compound analog results in increased activity of CASP9 protein] (PMID 26282491)
- CAT protein inhibits the reaction [the compound analog results in increased activity of CASP9 protein] (PMID 26282491)
- diphenyleneiodonium inhibits the reaction [the compound analog results in increased activity of CASP9 protein] (PMID 26282491)

Effects on cell and tissue processes:
- Acetylcysteine inhibits the reaction [the compound analog results in increased apoptotic process], in HeLa Cells (PMID 26282491)
- CAT protein inhibits the reaction [the compound analog results in increased apoptotic process], in HeLa Cells (PMID 26282491)
- diphenyleneiodonium inhibits the reaction [the compound analog results in increased apoptotic process], in HeLa Cells (PMID 26282491)
- the compound analog results in increased apoptotic process, in HeLa Cells (PMID 26282491)
- Acetylcysteine inhibits the reaction [the compound analog results in decreased glutathione biosynthetic process], in HeLa Cells (PMID 26282491)
- CAT protein inhibits the reaction [the compound analog results in decreased glutathione biosynthetic process], in HeLa Cells (PMID 26282491)
- diphenyleneiodonium inhibits the reaction [the compound analog results in decreased glutathione biosynthetic process], in HeLa Cells (PMID 26282491)
- the compound analog results in decreased glutathione biosynthetic process, in HeLa Cells (PMID 26282491)
- Acetylcysteine inhibits the reaction [the compound analog results in decreased glutathione peroxidase activity], in HeLa Cells (PMID 26282491)
- CAT protein inhibits the reaction [the compound analog results in decreased glutathione peroxidase activity], in HeLa Cells (PMID 26282491)
- diphenyleneiodonium inhibits the reaction [the compound analog results in decreased glutathione peroxidase activity], in HeLa Cells (PMID 26282491)
- the compound analog results in decreased glutathione peroxidase activity, in HeLa Cells (PMID 26282491)
- Acetylcysteine inhibits the reaction [the compound analog results in increased reactive oxygen species biosynthetic process], in HeLa Cells (PMID 26282491)
- CAT protein inhibits the reaction [the compound analog results in increased reactive oxygen species biosynthetic process], in HeLa Cells (PMID 26282491)
- diphenyleneiodonium inhibits the reaction [the compound analog results in increased reactive oxygen species biosynthetic process], in HeLa Cells (PMID 26282491)
- the compound analog results in increased reactive oxygen species biosynthetic process, in HeLa Cells (PMID 26282491)
- Acetylcysteine inhibits the reaction [the compound analog results in increased regulation of mitochondrial membrane potential], in HeLa Cells (PMID 26282491)
- CAT protein inhibits the reaction [the compound analog results in increased regulation of mitochondrial membrane potential], in HeLa Cells (PMID 26282491)
- diphenyleneiodonium inhibits the reaction [the compound analog results in increased regulation of mitochondrial membrane potential], in HeLa Cells (PMID 26282491)
- the compound analog results in increased regulation of mitochondrial membrane potential, in HeLa Cells (PMID 26282491)
- Acetylcysteine inhibits the reaction [the compound analog results in decreased superoxide dismutase activity], in HeLa Cells (PMID 26282491)
- CAT protein inhibits the reaction [the compound analog results in decreased superoxide dismutase activity], in HeLa Cells (PMID 26282491)
- diphenyleneiodonium inhibits the reaction [the compound analog results in decreased superoxide dismutase activity], in HeLa Cells (PMID 26282491)
- the compound analog results in decreased superoxide dismutase activity, in HeLa Cells (PMID 26282491)

Compound: ganoderic acid (MeSH C556862)
